Reaction: a reduced two electron carrier + gamma-Coniceine + O2 = Acceptor + 5-hydroxy-gamma-coniceine + H2O
Not balanced or not checked.
Compounds:
- a reduced two electron carrier (MNXM36; metacycM:Donor-H2), H4*, charge 0, SMILES [H][*]([H])([H])[H]
- gamma-Coniceine (MNXM5994; chebi:10561), C8H15N, charge 0, SMILES CCCC1=NCCCC1
- O2 (MNXM735438; chebi:15379), O2, charge 0, SMILES O=O
- Acceptor (MNXM8975; keggC:C00028)
- 5-hydroxy-gamma-coniceine (MNXM97413; metacycM:CPD-14516), C8H15NO, charge 0, SMILES CCCC1CCC(O)C=N1
- H2O (WATER; mnx:WATER), H2O, charge 0, SMILES [H]O[H]

The same reaction in each source database:
- MetaCyc: gamma-coniceine + a reduced two electron carrier + dioxygen => 5-hydroxy-gamma-coniceine + an oxidized electron carrier + H2O + H+
- ModelSEED: O2 + gamma-Coniceine + Donor-H2 = H2O + H+ + Acceptor + 5-hydroxy-gamma-coniceine

Names: pseudo-conhydrine hydroxylase
EC numbers: 1.14.99
Source identifiers: MetaCyc RXN-13524, ModelSEED rxn46821
MetaNetX MNXR118146
